Regulon: THF regulon
Species: Leuconostoc mesenteroides subsp. mesenteroides ATCC 8293
Database: RegPrecise 3
Biological process: Folate metabolism
Effector: Tetrahydrofolate
Regulator family: RF01831
Regulog: THF - Lactobacillaceae
Regulator type: RNA regulatory element
Size: 1 genes in 1 operons
Method: comparative genomics reconstruction; positions are relative to the first gene's start codon

Regulated operons:
Operon folT
  Element: TCGGGGTAGATTGAT... at -168 (score 56.3)
  folT (LEUM_0142): Substrate-specific component FolT of folate ECF transporter
